MNXR136516: rbs_463

Reaction: 3 PMF (MNXM01) [side 1] + cytochrome-C-ox (MNXM11246) [side 1] + Menaquinol (MNXM736186) [side 1] = 3 PMF (MNXM01) [side 2] + cytochrome-C-red (MNXM11247) [side 1] + menaquinone-2 (MNXM89812) [side 1]
Not balanced or not checked. Transport between compartments.

The same reaction in each source database:
- ModelSEED rxn11150 (rbs_463): 3 H+ [inside] + Menaquinol [inside] + cytochrome-C-ox [inside] = 3 H+ [outside] + mql7 [inside] + cytochrome-C-red [inside]
